Kinetic measurements of one enzymatic reaction
Bacillus subtilis: deoxyadenosine kinase (EC 2.7.1.76), dck (P37529). Source: Deoxyadenosine/deoxycytidine kinase from Bacillus subtilis. Purification, characterization, and physiological function (PMID 6251049).
  - forward direction; rate law Michaelis-Menten; pH 8.5, 37 °C; Km(GTP) 6.5e-05 ± 1.5e-05 M, concentration(Deoxyadenosine) 1.1e-06 M, concentration(GTP) 0 to 0.0005 M
  - forward direction; rate law Michaelis-Menten; pH 8.5, 37 °C; Km(GTP) 0.00011 ± 3e-05 M, concentration(Deoxyadenosine) 5e-06 M, concentration(GTP) 0 to 0.0005 M
  - forward direction; rate law Michaelis-Menten; pH 8.5, 37 °C; concentration(GTP) 0 to 0.0005 M, Km(GTP) 0.00023 ± 9e-05 M, concentration(Deoxyadenosine) 2e-05 M
  - forward direction; rate law Michaelis-Menten; pH 8.5, 37 °C; concentration(GTP) 2.5e-05 M, Km(Deoxyadenosine) 1.9e-06 ± 9e-07 M, concentration(Deoxyadenosine) 0 to 4e-05 M
  - forward direction; rate law Michaelis-Menten; pH 8.5, 37 °C; Km(Deoxyadenosine) 4.5e-06 ± 1.5e-06 M, concentration(GTP) 0.0001 M, concentration(Deoxyadenosine) 0 to 4e-05 M
  - forward direction; rate law Michaelis-Menten; pH 8.5, 37 °C; concentration(GTP) 0.0003 M, concentration(Deoxyadenosine) 0 to 4e-05 M, Km(Deoxyadenosine) 8.5e-06 ± 3.1e-06 M

Reaction: GTP + Deoxyadenosine <-> dAMP + GDP (SABIO-RK)